Schematic representation of metabolic pathways in  a typical oil storing cell of a developing Arabidopsis embryo
A New Set of Arabidopsis Expressed Sequence Tags from Developing  Seeds. The Metabolic Pathway from Carbohydrates to Seed  Oil. Joseph A. White, et al. Plant Physiol. 2000 Dec;124(4):1582-1594. PMC59857, Figure 1

Schematic representation of metabolic pathways in a typical oil storing cell of a developing Arabidopsis embryo. The selective focus presented here is on carbohydrate metabolism and fatty acid biosynthesis. Only cytosolic and plastidic isoforms are considered. Double-headed arrows indicate readily reversible reactions, single headed arrows indicate typically irreversible reactions. Cosubstrates such as water or nucleotides have been omitted. Abbreviations are conventional, but can also be deduced from the enzyme descriptions given in Table . Numbers correspond to individual reactions and serve to identify the respective enzyme in Table . The thickness of arrows provides a coarse indication of the number of ESTs present in the seed EST data set for the respective reaction. The exact numbers for each reaction can be found in Table .

Automatic matches of the figure's words to Homo sapiens gene names (unchecked): PAEP, PGLS, RASA1
